Regulatory module: Module M107: DNA repair
Species: Bacillus subtilis subsp. subtilis str. 168
Database: Abasy Atlas
Enriched processes: DNA repair (GO:0006281, q = 3.3e-02)
Method: natural decomposition of the regulatory network into locally independent modules

Genes:
- clpC: negative regulator of genetic competence ClpC/MecB
- clpE: ATP-dependent Clp protease ATP-binding subunit ClpE
- clpP: ATP-dependent Clp protease proteolytic subunit
- clpX: ATP-dependent Clp protease ATP-binding subunit ClpX
- ctsR: transcriptional regulator CtsR
- disA
- engB: GTP-binding protein EngB
- lon1
- mcsA: hypothetical protein
- mcsB: ATP:guanido phosphotransferase YacI
- radA: DNA repair protein RadA
- trxA: thioredoxin
